Pathogenic Lipogenesis in RA T cells
Metabolic Control of Autoimmunity and Tissue Inflammation in Rheumatoid Arthritis. Jingtao Qiu, et al. Front Immunol. 2021;12:652771. PMC8050350, Figure 4

Pathogenic Lipogenesis in RA T cells. Metabolic rewiring in RA T cells, including the shunting of glucose to the pentose phosphate pathway, the export of mitochondrial citrate and the suppression of mitochondrial lipid oxidation, all favor lipogenesis over lipolysis. As a result, RA T cells deposit lipid droplets in the cytoplasm and are rich in biosynthetic precursors for membrane lipids. Lowered glycolytic activity upregulates a module of motility genes, including the scaffolding protein TKS5. As part of their pro-inflammatory phenotype, lipogenesis-biased TKS5hi RA T cells spontaneously form actin- and cortactin-rich membrane ruffles, equipping them tissue invasion and mobility in extracellular matrix. AcCoA, acetyl-CoA.
